A KEGG ortholog group

## Pathways
  Vasopressin-regulated water reabsorption (map04962)

## Diseases
  Congenital nephrogenic diabetes insipidus (H00252)

## Functional classification
  KEGG Orthology (KO) > Brite Hierarchies > Protein families: signaling and cellular processes > Transporters
  KEGG Orthology (KO) > Brite Hierarchies > Protein families: signaling and cellular processes > Exosome
  Transporters > Other transporters > Aquaporins and small neutral solute transporters > Aquaporins
  Exosome > Exosomal proteins > Exosomal proteins of other body fluids (saliva and urine)

This ortholog is aquaporin-2.
KEGG ortholog K09865
Symbol: AQP2

## Genes in model organisms
  Homo sapiens (human): AQP2
  Mus musculus (house mouse): Aqp2
  Rattus norvegicus (rat): Aqp2

## Cross-references
  GO: 0015250
  TC: 1.A.8

## References
  Deen PM et al. Requirement of human renal water channel aquaporin-2 for vasopressin-dependent concentration of urine. Science 264:92-5 (1994) PMID:8140421
  Ishibashi K et al. Aquaporin water channels in mammals. Clin Exp Nephrol 13:107-17 (2009) doi:10.1007/s10157-008-0118-6
